Operon: modEF
Species: Escherichia coli K-12 MG1655
Database: RegulonDB 14.5
Location: 792316-794644, reverse strand
Promoter sequences: the transcription start is the capital letter

Genes in order:
1. modE (b0761): DNA-binding transcriptional dual regulator ModE
2. modF (b0760): ABC family protein ModF

Transcription units:
- modE, modF. Weak evidence.
